Droxidopa
Homo sapiens, Comparative Toxicogenomics Database, MeSH D015103

Effects on cell and tissue processes:
- Droxidopa affects regulation of blood pressure, in Cardiovascular System (PMID 16217067)
- Droxidopa results in increased regulation of blood pressure, in Cardiovascular System (PMID 1460785, 1560612)
